MNXR166881: heptaprenylglyceryl phosphate synthase

Reaction: diphosphate (MNXM11) + 3-heptaprenyl-sn-glycero-1-phosphate (MNXM97188) = sn-glycerol 1-phosphate (MNXM727062) + all-trans-heptaprenyl diphosphate (MNXM731634)
Mass and charge balanced.
EC numbers: 2.5.1.M25; 2.5.1.n9 (heptaprenylglyceryl phosphate synthase)

The same reaction in each source database:
- MetaCyc RXN-21070: all-trans-heptaprenyl diphosphate + sn-glycerol 1-phosphate => 3-heptaprenyl-sn-glycero-1-phosphate + diphosphate
- Rhea 33495: sn-glycerol 1-phosphate + all-trans-heptaprenyl diphosphate = 3-heptaprenyl-sn-glycero-1-phosphate + diphosphate
